Estradiol
Rattus, Comparative Toxicogenomics Database, MeSH D004958

Estradiol results in increased expression of mRNA:
- GAD1, GAD2, SLC12A2 (PMID 15677881)
- HIF1A (PMID 15774498)

Estradiol results in increased expression of protein:
- HIF1A (PMID 15774498)

Interactions in context:
- Estradiol promotes the reaction [[ARNT protein binds to VEGFA promoter] which results in increased expression of VEGFA mRNA] (PMID 15774498)
- Estradiol promotes the reaction [[EP300 protein binds to VEGFA promoter] which results in increased expression of VEGFA mRNA] (PMID 15774498)
- Estradiol promotes the reaction [[ESR1 protein binds to VEGFA promoter] which results in increased expression of VEGFA mRNA] (PMID 15774498)
- Estradiol promotes the reaction [[HIF1A protein binds to VEGFA promoter] which results in increased expression of VEGFA mRNA] (PMID 15774498)
- Estradiol promotes the reaction [[SP1 protein binds to VEGFA promoter] which results in increased expression of VEGFA mRNA] (PMID 15774498)
